KRBOX4
Organism: Homo sapiens
Identifier: Q5JUW0
Protein name: KRAB domain-containing protein 4

Regulation collected from pathway and interaction resources:
- Binding partners, no direction known: LMO3 [HuRI, IntAct; PMID 32296183, 32814053]

Intercellular roles and location: intracellular